uncharacterized protein
KEGG ortholog K07071

[Functional classification]
KEGG Orthology (KO) > Not Included in Pathway or Brite > Poorly characterized > Function unknown

[Genes in model organisms]
Homo sapiens (human): SDR39U1
Mus musculus (house mouse): Sdr39u1
Drosophila melanogaster (fruit fly): CG8768
Arabidopsis thaliana (thale cress): SULA
Escherichia coli K-12 MG1655: yfcH
Bacillus subtilis subsp. subtilis 168: yfhF
Rattus norvegicus (rat): Sdr39u1
Danio rerio (zebrafish): sdr39u1
Oryza sativa japonica (Japanese rice): 4331275
Mycobacterium tuberculosis H37Rv: Rv2216
Pseudomonas aeruginosa PAO1: PA4656
Synechocystis sp. PCC 6803: sulA

[Cross-references]
COG: COG1090
